MNXR122424: RXN-8685.c

Reaction: L-tryptophan = 3-(aminomethyl)indole
Not balanced or not checked.
Compounds:
- L-tryptophan (MNXM741553; chebi:57912), C11H12N2O2, charge 0, SMILES [NH3+][C@@H](CC1=CNC2=C1C=CC=C2)C(=O)[O-]
- 3-(aminomethyl)indole (MNXM8101; chebi:136514), C9H11N2, charge 1, SMILES [NH3+]CC1=CNC2=CC=CC=C12

The same reaction in each source database:
- KEGG R12957: L-Tryptophan <=> 3-(Aminomethyl)indole
- MetaCyc RXN-8685: L-tryptophan => 3-(aminomethyl)indole
- ModelSEED rxn25070 (RXN-8685.c): L-Tryptophan = 3-aminomethylindole
